A biochemical reaction

Equation
Sphinganine + 2 Ferrocytochrome b5 + Oxygen + 2 H+ <=> Phytosphingosine + 2 Ferricytochrome b5 + H2O

Compounds
* H2O (C00001, H2O)
* Oxygen (C00007, O2)
* H+ (C00080, H)
* Sphinganine (C00836, C18H39NO2)
* Ferricytochrome b5 (C00996)
* Ferrocytochrome b5 (C00999)
* Phytosphingosine (C12144, C18H39NO3)

Substrate-product pairs
* Sphinganine / Phytosphingosine (RC00773)

Pathways
* Sphingolipid metabolism (map00600)
* Metabolic pathways (map01100)

This reaction is sphinganine,ferrocytochrome b5:oxygen oxidoreductase (C4-hydroxylating).
KEGG reaction R06525

Enzymes
* sphingolipid C4-monooxygenase (EC 1.14.18.5)

Orthologs
* sphinganine C4-monooxygenase (SUR2, K04713): budding yeast SUR2; Arabidopsis SBH2, SBH1

Cross-references
* RHEA: 33522
